Pathway figure: Knowledge-guided deep learning models of drug toxicity improve interpretation
Paper: Knowledge-guided deep learning models of drug toxicity improve interpretation. Yun Hao, et al. Patterns (N Y). 2022 Sep 9;3(9):100565. PMC9481960, F1
Possible Homo sapiens genes, matched automatically to the figure's text: TOX, SRC, EGFR, HDAC1
Possible Mus musculus genes, matched automatically to the figure's text: Tox, Src, Egfr, Hdac1

Caption: Modeling compound response to toxicity assay with DToxFor toxicity prediction, the chemical structure of a compound is quantified using MACCS fingerprint before being converted to target profile by our previously developed method, TargetTox. The target profile is then fed into a VNN, whose structure is guided by Reactome pathway hierarchy. Specific pathways and biological processes are coded as hidden modules with a series of neurons. For model interpretation, the network output is propagated backward onto each neuron as relevance score using the layer-wise relevance propagation technique. A permutation-based strategy is then employed to identify the VNN paths of high relevance. Each path connects a compound to its toxicity outcome via the target protein, specific pathways, and biological process.
